MNXR178057: (-)-limonene 6-hydroxylase

Reaction: (1R,5S)-carveol (MNXM1371223) + NADP(+) (MNXM5) + H2O (WATER) = (4S)-limonene (MNXM1372148) + H(+) (MNXM1) + O2 (MNXM735438) + NADPH (MNXM738702)
Mass and charge balanced.
EC numbers: 1.14.13.48 (Transferred entry: 1.14.14.51)

The same reaction in each source database:
- ModelSEED rxn27448 ((-)-limonene 6-hydroxylase; (-)-LIMONENE-6-MONOOXYGENASE-RXN.c; (-)-limonene 6-monooxygenase): NADPH + O2 + H+ + Limonene = H2O + NADP + (+)-trans-Carveol
